Luo-Rudy Mammalian Ventricular Model I 1991 (CellML model, repository y-d-yamashita/CellML-Compiler)

Publication: PMID 1709839

This model has been curated and unit checked and is known to replicate the published results in PCEnv and COR. A PCEnv session is also available for this model.
In 1991, Ching-hsing Luo and Yoram Rudy published a mathematical model of the ventricular cardiac action potential. This original model is the first of the two Luo-Rudy models, and it has subsequently come to be known as the Luo-Rudy I model. It is a significant update of the Beeler-Reuter mammalian ventricular model (1977) (see the figure below), and like the the Beeler-Reuter model, the Luo-Rudy I model uses Hodgkin-Huxley type equations to calculate ionic currents.
The complete original paper reference is cited below:
A Model of the Ventricular Cardiac Action Potential - Depolarisation, Repolarisation and Their Interaction, Ching-hsing Luo and Yoram Rudy, 1991 Circulation Research , 68, 1501-1526. PubMed ID: 1709839
The membrane physically contains the currents, as indicated by the blue arrows in . The currents act independently and are not connected to each other. Four of the channels encapsulate and contain further components which represent activation and inactivation gates. The addition of an encapsulation relationship informs modellers and processing software that the gates are important parts of the current model. It also prevents any other components that aren't also encapsulated by the parent component from connecting to its gates, effectively hiding them from the rest of the model.
The breakdown of the model into components and the definition of encapsulation and containment relationships between them is somewhat arbitrary. When considering how a model should be broken into components, modellers are encouraged to consider which parts of a model might be re-used and how the physiological elements of the system being modelled are naturally bounded. Containment relationships should be used to provide simple rendering information for processing software (ideally, this will correspond to the layout of the physical system), and encapsulation should be used to group sets of components into sub-models.

Component Main
  values: time = 0 millisecond, V = -83.853 millivolt, R = 8314 joule per kilomole kelvin, T = 310 kelvin, F = 96484.6 coulomb per mole, C = 1 microF per cm2, I_stim = 0 microA per cm2, i_Na = 0 microA per cm2, i_si = 0 microA per cm2, i_K = 0 microA per cm2, i_K1 = 0 microA per cm2, i_Kp = 0 microA per cm2, i_b = 0 microA per cm2, stim_start = 100 millisecond, stim_end = 1e+11 millisecond, stim_period = 1000 millisecond, stim_duration = 2 millisecond, stim_amplitude = -25.5 microA per cm2, E_Na = 0 millivolt, Nao = 140 millimolar, Nai = 18 millimolar, g_Na = 23 milliS per cm2, h = 0.980471, j = 0.987671, m = 0.00187018, alpha_m = 0 per millisecond, beta_m = 0 per millisecond, alpha_h = 0 per millisecond, beta_h = 0 per millisecond, Cai = 0.0002 millimolar, E_si = 0 millivolt, d = 0.00316354, f = 0.994279, alpha_d = 0 per millisecond, beta_d = 0 per millisecond, Ko = 5.4 millimolar, g_K = 0 milliS per cm2, E_K = 0 millivolt, Ki = 145 millimolar, PR_NaK = 0.01833, X = 0.166477, Xi = 0, alpha_X = 0 per millisecond, beta_X = 0 per millisecond, E_K1 = 0 millivolt, g_K1 = 0 milliS per cm2, K1_infinity = 0, alpha_K1 = 0 per millisecond, beta_K1 = 0 per millisecond, E_Kp = 0 millivolt, Kp = 0, g_Kp = 0.0183 milliS per cm2, E_b = -59.87 millivolt, g_b = 0.03921 milliS per cm2, alpha_j = 0 per millisecond, beta_j = 0 per millisecond, alpha_f = 0 per millisecond, beta_f = 0 per millisecond, kV = 0, km = 0, kh = 0, kd = 0, kX = 0, kCai = 0, kf = 0, kj = 0
  I_stim = {stim_amplitude if time >= stim_start and time <= stim_end and time - stim_start - floor((time - stim_start) / stim_period) * stim_period <= stim_duration; otherwise 0}
  kV = (-1) / C * (I_stim + i_Na + i_si + i_K + i_K1 + i_Kp + i_b)
  E_Na = R * T / F * ln(Nao / Nai)
  i_Na = g_Na * m^3 * h * j * (V - E_Na)
  alpha_m = 0.32 * (V + 47.13) / (1 - exp((-0.1) * (V + 47.13)))
  beta_m = 0.08 * exp((-V) / 11)
  km = alpha_m * (1 - m) - beta_m * m
  alpha_h = {0.135 * exp((80 + V) / (-6.8)) if V < -40; otherwise 0}
  beta_h = {3.56 * exp(0.079 * V) + 310000 * exp(0.35 * V) if V < -40; otherwise 1 / (0.13 * (1 + exp((V + 10.66) / (-11.1))))}
  alpha_j = {((-127140) * exp(0.2444 * V) - 3.474e-05 * exp((-0.04391) * V)) * (V + 37.78) / (1 + exp(0.311 * (V + 79.23))) if V < -40; otherwise 0}
  beta_j = {0.1212 * exp((-0.01052) * V) / (1 + exp((-0.1378) * (V + 40.14))) if V < -40; otherwise 0.3 * exp((-2.535e-07) * V) / (1 + exp((-0.1) * (V + 32)))}
  kj = alpha_j * (1 - j) - beta_j * j
  kh = alpha_h * (1 - h) - beta_h * h
  E_si = 7.7 - 13.0287 * ln(Cai / 1)
  i_si = 0.09 * d * f * (V - E_si)
  alpha_d = 0.095 * exp((-0.01) * (V - 5)) / (1 + exp((-0.072) * (V - 5)))
  beta_d = 0.07 * exp((-0.017) * (V + 44)) / (1 + exp(0.05 * (V + 44)))
  kd = alpha_d * (1 - d) - beta_d * d
  alpha_f = 0.012 * exp((-0.008) * (V + 28)) / (1 + exp(0.15 * (V + 28)))
  beta_f = 0.0065 * exp((-0.02) * (V + 30)) / (1 + exp((-0.2) * (V + 30)))
  kf = alpha_f * (1 - f) - beta_f * f
  g_K = 0.282 * sqrt(Ko / 5.4)
  E_K = R * T / F * ln((Ko + PR_NaK * Nao) / (Ki + PR_NaK * Nai))
  i_K = g_K * X * Xi * (V - E_K)
  alpha_X = 0.0005 * exp(0.083 * (V + 50)) / (1 + exp(0.057 * (V + 50)))
  beta_X = 0.0013 * exp((-0.06) * (V + 20)) / (1 + exp((-0.04) * (V + 20)))
  kX = alpha_X * (1 - X) - beta_X * X
  Xi = {2.837 * (exp(0.04 * (V + 77)) - 1) / ((V + 77) * exp(0.04 * (V + 35))) if V > -100; otherwise 1}
  g_K1 = 0.6047 * sqrt(Ko / 5.4)
  E_K1 = R * T / F * ln(Ko / Ki)
  i_K1 = g_K1 * K1_infinity * (V - E_K1)
  alpha_K1 = 1.02 / (1 + exp(0.2385 * (V - E_K1 - 59.215)))
  beta_K1 = (0.49124 * exp(0.08032 * (V + 5.476 - E_K1)) + 1 * exp(0.06175 * (V - (E_K1 + 594.31)))) / (1 + exp((-0.5143) * (V - E_K1 + 4.753)))
  K1_infinity = alpha_K1 / (alpha_K1 + beta_K1)
  E_Kp = E_K1
  Kp = 1 / (1 + exp((7.488 - V) / 5.98))
  i_Kp = g_Kp * Kp * (V - E_Kp)
  i_b = g_b * (V - E_b)
  kCai = (-0.0001) / 1 * i_si + 0.07 * (0.0001 - Cai)